A human signalling or metabolic network element (an asterisk marks a variant)

[Definition]
FN1 -> (ITGA+ITGB) -> (SRC,PTK2) -> PXN -> (GIT2+ARHGEF7) -> CDC42

[Steps]
Step 1: FN1 activates (ITGA+ITGB) ((ITGA1, ITGA2, ITGA2B, ITGA3, ITGA4, ITGA5, ITGA7, ITGA8, ITGA9, ITGA10, ITGA11, ITGAV)+(ITGB1, ITGB3, ITGB4, ITGB5, ITGB6, ITGB7, ITGB8)).
Step 2: (ITGA+ITGB) activates (SRC,PTK2).
Step 3: (SRC,PTK2) activates PXN.
Step 4: PXN activates (GIT2+ARHGEF7).
Step 5: (GIT2+ARHGEF7) activates CDC42.

[Genes]
- FN1; fibronectin 1 (GeneID 2335)
- ITGA1; integrin subunit alpha 1 (GeneID 3672)
- ITGA2; integrin subunit alpha 2 (GeneID 3673)
- ITGA2B; integrin subunit alpha 2b (GeneID 3674)
- ITGA3; integrin subunit alpha 3 (GeneID 3675)
- ITGA4; integrin subunit alpha 4 (GeneID 3676)
- ITGA5; integrin subunit alpha 5 (GeneID 3678)
- ITGA7; integrin subunit alpha 7 (GeneID 3679)
- ITGA8; integrin subunit alpha 8 (GeneID 8516)
- ITGA9; integrin subunit alpha 9 (GeneID 3680)
- ITGA10; integrin subunit alpha 10 (GeneID 8515)
- ITGA11; integrin subunit alpha 11 (GeneID 22801)
- ITGAV; integrin subunit alpha V (GeneID 3685)
- ITGB1; integrin subunit beta 1 (GeneID 3688)
- ITGB3; integrin subunit beta 3 (GeneID 3690)
- ITGB4; integrin subunit beta 4 (GeneID 3691)
- ITGB5; integrin subunit beta 5 (GeneID 3693)
- ITGB6; integrin subunit beta 6 (GeneID 3694)
- ITGB7; integrin subunit beta 7 (GeneID 3695)
- ITGB8; integrin subunit beta 8 (GeneID 3696)
- SRC; SRC proto-oncogene, non-receptor tyrosine kinase (GeneID 6714)
- PTK2; protein tyrosine kinase 2 (GeneID 5747)
- PXN; paxillin (GeneID 5829)
- GIT2; GIT ArfGAP 2 (GeneID 9815)
- ARHGEF7; Rho guanine nucleotide exchange factor 7 (GeneID 8874)
- CDC42; cell division cycle 42 (GeneID 998)

Name of this network: ITGA/B-FAK-CDC42 signaling pathway
KEGG network element N01070, Homo sapiens
Type: Reference

[Network maps]
- Pathogenic Escherichia coli (nt06180)
- Shigella (nt06182)

[References]
- Huveneers S and Danen EH. Adhesion signaling - crosstalk between integrins, Src and Rho. J Cell Sci 122:1059-69 (2009) PMID:19339545
- Yu JA et al. Emerging role of paxillin-PKL in regulation of cell adhesion, polarity and migration. Cell Adh Migr 4:342-7 (2010) PMID:20372092
